Enzyme: P-type Ca2+ transporter
EC 7.2.2.10
Class: Translocases > Catalysing the translocation of inorganic cations > Linked to the hydrolysis of a nucleoside triphosphate
Systematic name: ATP phosphohydrolase (P-type, Ca2+-transporting)
Also called: sarcoplasmic reticulum ATPase; sarco(endo)plasmic reticulum Ca2+-ATPase; calcium pump; Ca2+-pumping ATPase; plasma membrane Ca-ATPase; Ca2+-transporting ATPaseP-

## Reaction
- ATP + H2O + Ca2+[side 1] = ADP + phosphate + Ca2+[side 2]

## Substrates
- ATP; H2O; Ca2+[side 1]

## Products
- ADP; phosphate; Ca2+[side 2]

## Comment
- A P-type ATPase that undergoes covalent phosphorylation during the transport cycle. This enzyme family comprises three types of Ca2+-transporting enzymes that are found in the plasma membrane, the sarcoplasmic reticulum, in yeast, and in some bacteria. The enzymes from plasma membrane and from yeast have been shown to transport one ion per ATP hydrolysed whereas those from the sarcoplasmic reticulum transport two ions per ATP hydrolysed. In muscle cells Ca2+ is transported from the cytosol (side 1) into the sarcoplasmic reticulum (side 2).

## Orthologs
- P-type Ca2+ transporter type 2C (ATP2C, K01537): human ATP2C1, ATP2C2; budding yeast PMC1, PMR1; Arabidopsis ECA4, ECA1, ACA1, ACA7, ACA4, ACA9, AT3G22910, ACA11, AT3G63380, ECA2, ACA10, ACA2, ACA8
- P-type Ca2+ transporter type 2B (ATP2B, K05850): human ATP2B1, ATP2B2, ATP2B3, ATP2B4
- P-type Ca2+ transporter type 2A (ATP2A, K05853): human ATP2A1, ATP2A2, ATP2A3; Arabidopsis ECA3

## History
- EC 7.2.2.10 created 1984 as as EC 3.6.1.38, transferred 2000 to EC 3.6.3.8, modified 2001, modified 2011, transferred 2018 to EC 7.2.2.10

## References
- Schatzmann HJ and Vincenzi FF. Calcium movements across the membrane of human red cells. J Physiol 201:369-95 (1969) PMID:4238381
- Inesi G et al. The mechanism of sarcoplasmic reticulum ATPase. Ann N Y Acad Sci 402:515-34 (1982) PMID:6301340
- Carafoli E. The Ca2+ pump of the plasma membrane. J Biol Chem 267:2115-8 (1992) PMID:1310307
- MacLennan DH et al. The mechanism of Ca2+ transport by sarco(endo)plasmic reticulum Ca2+-ATPases. J Biol Chem 272:28815-8 (1997) PMID:9360942
- Toyoshima C et al. Crystal structure of the calcium pump of sarcoplasmic reticulum at 2.6 A resolution. Nature 405:647-55 (2000) PMID:10864315
- Andersen JL et al. Crystallization and preliminary structural analysis of the Listeria monocytogenes Ca(2+)-ATPase LMCA1. Acta Crystallogr Sect F Struct Biol Cryst Commun 67:718-22 (2011) PMID:21636921
